A compound

## Properties
Formula: C3H5Br2Cl
Exact mass: 233.8447
Mol weight: 236.33

## Classification
Endocrine disrupting compounds > Pesticides and herbicides > Others

Name of this compound: 1,2-Dibromo-3-chloropropane
KEGG compound C14336
Also called: DBCP

## Cross-references
CAS: 96-12-8
PubChem: 17395336
ChEBI: 34044
NIKKAJI: J359J
